Oxalate degradation in Escherichia coli O8 (strain IAI1)

Class: Metabolic intermediate degradation

Sub-pathway: CO(2) and formate from oxalate
Step 1 of 2: Formyl-CoA:oxalate CoA-transferase, gene frc (ECIAI1_2439), UniProt B7M6P3, EC 2.8.3.16
  formyl-CoA + oxalate = oxalyl-CoA + formate [RHEA:16545]
  Evidence for the pathway: by sequence model
